bta-miR-29c
Bos taurus, miRTarBase

Content: experimentally tested microRNA to target interactions; genes are those of the organism named

Repressed targets with strong evidence (2):
- DNMT3B (DNA methyltransferase 3 beta): Luciferase reporter assay; PMID 25656908
- DNMT3A (DNA methyltransferase 3 alpha): Luciferase reporter assay; PMID 25656908
